MNXR181745: aldehyde dehydrogenase [NAD(P)+]

Reaction: perillate (MNXM2414) + NADPH (MNXM738702) = NADP(+) (MNXM5) + Phellandral (MNXM74856) + H2O (WATER)
Not balanced or not checked.
Compounds:
- perillate (MNXM2414; chebi:62641), C10H13O2, charge -1, SMILES C=C(C)C1CC=C(C(=O)[O-])CC1
- NADPH (MNXM738702; chebi:57783), C21H26N7O17P3, charge -4, SMILES NC(=O)C1=CN([C@@H]2O[C@H](COP(=O)([O-])OP(=O)([O-])OC[C@H]3O[C@@H](N4C=NC5=C4N=CN=C5N)[C@H](OP(=O)([O-])[O-])[C@@H]3O)[C@@H](O)[C@H]2O)C=CC1
- NADP(+) (MNXM5; chebi:58349), C21H25N7O17P3, charge -3, SMILES NC(=O)C1=CC=C[N+]([C@@H]2O[C@H](COP(=O)([O-])OP(=O)([O-])OC[C@H]3O[C@@H](N4C=NC5=C4N=CN=C5N)[C@H](OP(=O)([O-])[O-])[C@@H]3O)[C@@H](O)[C@H]2O)=C1
- Phellandral (MNXM74856; chebi:167401), C10H16O, charge 0, SMILES CC(C)C1CC=C(C=O)CC1
- H2O (WATER; mnx:WATER), H2O, charge 0, SMILES [H]O[H]
EC numbers: 1.2.1.5 (aldehyde dehydrogenase [NAD(P)(+)])

The same reaction in each source database:
- ModelSEED rxn36428 (aldehyde dehydrogenase [NAD(P)+]; ALDEHYDE-DEHYDROGENASE-NADORNOP+-RXN.c.metaexp.CPD-12443_CPD-12467_NADP_NADPH; ALDH; aldehyde:NAD(P)+ oxidoreductase): H2O + NADP + 4-isopropylcyclohexenecarbaldehyde = NADPH + 4 H+ + Perillic acid
